Kinetic measurements of one enzymatic reaction
Methanocaldococcus jannaschii: homoaconitate hydratase (EC 4.2.1.36), hacA (Q58409), hacB (Q58667), hacB (Q58667). Source: Methanogen homoaconitase catalyzes both hydrolyase reactions in coenzyme B biosynthesis (PMID 18765671).
  forward direction; rate law Michaelis-Menten; recombinant; pH 9, 60 °C; concentration(unknown compound) 0.02 mg/ml, Km(cis-Homo(2)-aconitate) 3e-05 ± 5e-06 M, kcat 0.66 s^-1, kcat/Km(cis-Homo(2)-aconitate) 2.2e+04 M^-1 s^-1, Vmax 1e-05 ± 5e-07 mol s^-1 g^-1

Reaction: H2O + cis-Homo(2)-aconitate <-> Homo(2)-citrate (SABIO-RK)